One subsystem of Ankrah2021 - Genome scale metabolic model of Drosophila gut microbe Acetobacter tropicalis (BioModels MODEL2002040004), a genome-scale metabolic model of Acetobacter tropicalis: 14 reactions and 3 genes.

reaction | equation | compartment | EC | gene rule | PMID
Acyl-(acyl carrier protein):phosphate acyltransferase (C12:0) | Dodecanoyl-ACP (n-C12:0ACP) + H+ + Phosphate → acyl carrier protein + Dodecanoly-phosphate (n-C12:0) | cytoplasm | - | AtDm6_2381 and AtDm6_2982 | -
Acyl-phosphate:glycerol-3-phosphate acyltransferase (C12:0) | Dodecanoly-phosphate (n-C12:0) + Glycerol 3-phosphate → 1-dodecanoyl-sn-glycerol 3-phosphate + H+ + Phosphate | cytoplasm | - | AtDm6_1400 | -
Acyl-(acyl carrier protein):phosphate acyltransferase (C14:0) | H+ + Myristoyl-ACP (n-C14:0ACP) + Phosphate → acyl carrier protein + Tetradecanoyl-phosphate (n-C14:0) | cytoplasm | - | AtDm6_2381 and AtDm6_2982 | -
Acyl-phosphate:glycerol-3-phosphate acyltransferase (C14:0) | Glycerol 3-phosphate + Tetradecanoyl-phosphate (n-C14:0) → 1-tetradecanoyl-sn-glycerol 3-phosphate + H+ + Phosphate | cytoplasm | - | AtDm6_1400 | -
Acyl-(acyl carrier protein):phosphate acyltransferase (C14:1) | H+ + Phosphate + cis-tetradec-7-enoyl-[acyl-carrier protein] (n-C14:1) → acyl carrier protein + Tetradecanoyl-phosphate (n-C14:1) | cytoplasm | - | AtDm6_2381 and AtDm6_2982 | -
Acyl-phosphate:glycerol-3-phosphate acyltransferase (C14:1) | Glycerol 3-phosphate + Tetradecanoyl-phosphate (n-C14:1) → 1-tetradec-7-enoyl-sn-glycerol 3-phosphate + H+ + Phosphate | cytoplasm | - | AtDm6_1400 | -
Acyl-(acyl carrier protein):phosphate acyltransferase (C16:0) | H+ + Palmitoyl-ACP (n-C16:0ACP) + Phosphate → acyl carrier protein + Hexadecanoyl-phosphate (n-C16:0) | cytoplasm | - | AtDm6_2381 and AtDm6_2982 | -
Acyl-phosphate:glycerol-3-phosphate acyltransferase (C16:0) | Glycerol 3-phosphate + Hexadecanoyl-phosphate (n-C16:0) → 1-hexadecanoyl-sn-glycerol 3-phosphate + H+ + Phosphate | cytoplasm | - | AtDm6_1400 | -
Acyl-(acyl carrier protein):phosphate acyltransferase (C16:1) | H+ + cis-hexadec-9-enoyl-[acyl-carrier protein] (n-C16:1) + Phosphate → acyl carrier protein + Hexadecanoyl-phosphate (n-C16:1) | cytoplasm | - | AtDm6_2381 and AtDm6_2982 | -
Acyl-phosphate:glycerol-3-phosphate acyltransferase (C16:1) | Glycerol 3-phosphate + Hexadecanoyl-phosphate (n-C16:1) → 1-hexadec-9-enoyl-sn-glycerol 3-phosphate + H+ + Phosphate | cytoplasm | - | AtDm6_1400 | -
Acyl-(acyl carrier protein):phosphate acyltransferase (C18:0) | H+ + Octadecanoyl-ACP (n-C18:0ACP) + Phosphate → acyl carrier protein + Octadecanoyl-phosphate (n-C18:0) | cytoplasm | - | AtDm6_2381 and AtDm6_2982 | -
Acyl-phosphate:glycerol-3-phosphate acyltransferase (C18:0) | Glycerol 3-phosphate + Octadecanoyl-phosphate (n-C18:0) → 1-octadecanoyl-sn-glycerol 3-phosphate + H+ + Phosphate | cytoplasm | - | AtDm6_1400 | -
Acyl-(acyl carrier protein):phosphate acyltransferase (C18:1) | H+ + cis-octadec-11-enoyl-[acyl-carrier protein] (n-C18:1) + Phosphate → acyl carrier protein + Octadecanoyl-phosphate (n-C18:1) | cytoplasm | - | AtDm6_2381 and AtDm6_2982 | -
Acyl-phosphate:glycerol-3-phosphate acyltransferase (C18:1) | Glycerol 3-phosphate + Octadecanoyl-phosphate (n-C18:1) → 1-octadec-11-enoyl-sn-glycerol 3-phosphate + H+ + Phosphate | cytoplasm | - | AtDm6_1400 | -

Subsystem: CDP-Diacylglycerol Biosynthesis